# Trim10 (tripartite motif-containing 10)

Organism: Mus musculus
Source: UbiBrowser, known E3 ligase substrates

E3 family: RING

Substrates (1):
- Pten (phosphatase and tensin homolog): The results of this study reveal the involvement of TRIM10 in pathological cardiac hypertrophy, which may occur by prompting of PTEN ubiquitination and subsequent activation of AKT signalling; PMID 32343488
